An enzyme

[Reaction]
  an acyl-CoA + 2 ferrocytochrome b5 + O2 + 2 H+ = an (11Z)-enoyl-CoA + 2 ferricytochrome b5 + 2 H2O

[Substrates]
  acyl-CoA; ferrocytochrome b5; O2; H+

[Products]
  (11Z)-enoyl-CoA; ferricytochrome b5; H2O

The enzyme described above: acyl-CoA 11-(Z)-desaturase
EC 1.14.19.5
Class: Oxidoreductases > Acting on paired donors, with incorporation or reduction of molecular oxygen > With oxidation of a pair of donors resulting in the reduction of O2 to two molecules of water
Systematic name: acyl-CoA,ferrocytochrome b5:oxygen oxidoreductase (11,12 cis-dehydrogenating)
Also called: Delta11 desaturase; fatty acid Delta11-desaturase; TpDESN; Cro-PG; Delta11 fatty acid desaturase; Z/E11-desaturase; Delta11-palmitoyl-CoA desaturase; acyl-CoA,hydrogen donor:oxygen Delta11-oxidoreductase; Delta11-fatty-acid desaturase

[Comment]
  The enzyme introduces a cis double bond at position C-11 of saturated fatty acyl-CoAs. In moths the enzyme participates in the biosynthesis of their sex pheromones. The enzyme from the marine microalga Thalassiosira pseudonana is specific for palmitoyl-CoA (16:0) [4], that from the leafroller moth Choristoneura rosaceana desaturates myristoyl-CoA (14:0) [5], while that from the moth Spodoptera littoralis accepts both substrates [1]. The enzyme contains three histidine boxes that are conserved in all desaturases [2]. It is membrane-bound, and contains a cytochrome b5-like domain at the N-terminus that serves as the electron donor for the active site of the desaturase.

[Orthologs]
  Delta11-fatty-acid desaturase (DESN, K18247)

[History]
  EC 1.14.19.5 created 2008 (EC 1.14.99.32 created 2000, incorporated 2015), modified 2015

[References]
  Martinez T et al. Sex pheromone biosynthetic pathway in Spodoptera littoralis and its activation by a neurohormone. J Biol Chem 265:1381-7 (1990) PMID:2295634
  Rodriguez F et al. Characterization of the Delta11-palmitoyl-CoA-desaturase from Spodoptera littoralis (Lepidoptera:Noctuidae). Insect Biochem Mol Biol 22:143-148 (1992)
  Navarro I et al. Stereospecificity of the (E)- and (Z)-11 myristoyl desaturases in the biosynthesis of Spodoptera littoralis sex pheromone. J Am Chem Soc 119:11335-11336 (1997)
  Tonon T et al. Identification of a fatty acid Delta11-desaturase from the microalga Thalassiosira pseudonana. FEBS Lett 563:28-34 (2004) PMID:15063718
  Hao G et al. Characterization of Z/E11- and Z9-desaturases from the obliquebanded leafroller moth, Choristoneura rosaceana. J Insect Sci 2:26 (2002) PMID:15455060
